Iodoquinol
Homo sapiens, Comparative Toxicogenomics Database, MeSH D004103

Interactions in context:
- Iodoquinol inhibits the reaction [GSTP1 protein results in increased metabolism of 1-chloro-2,4-dinitrobenzene-glutathione conjugate] (PMID 23769903)
